18-hydroxylinoleoyl-CoA (cpd31461) in ModelSEED biochemistry

formula C39H62N7O18P3S, charge -4, mass 1041.936; SMILES CC(C)(COP(=O)([O-])OP(=O)([O-])OC[C@H]1O[C@@H](n2cnc3c(N)ncnc32)[C@H](O)[C@@H]1OP(=O)([O-])[O-])[C@@H](O)C(=O)NCCC(=O)NCCSC(=O)CCCCCCC/C=C\C/C=C\CCCCCO; InChIKey HJEGYLSHIKPENR-DAXVLCLXSA-J

Synonyms: (9Z,12Z)-18-hydroxyoctadecadienoyl-CoA; (9Z,12Z)-18-hydroxyoctadecadienoyl-coenzyme A(4-); omega-hydroxylinoleoyl-CoA

MetaCyc CPD-17371; ChEBI 84904

Formed in:
- O2 + Linoleoyl-CoA + Reduced flavin <=> H2O + H+ + Flavin + 18-hydroxylinoleoyl-CoA (rxn46849)
- O2 + Linoleoyl-CoA + reduced [NADPH--hemoprotein reductase] <=> H2O + H+ + 18-hydroxylinoleoyl-CoA + oxidized [NADPH--hemoprotein reductase] (rxn52017)
Consumed in:
- 18-hydroxylinoleoyl-CoA + tri-acyl estolide <=> CoA + estolide (rxn41407)
- 18-hydroxylinoleoyl-CoA + 1-(18-hydroxyoleoyl)-2-lyso-phosphatidate <=> CoA + 1-[18-hydroxyoeoyl]-2-[18-hydroxy-lioleoyl]-sn-glycerol 3-phosphate (rxn44264)